GOLGA8DP: innate immunity interactions
Curated in InnateDB. Organism: Homo sapiens.

- BAAT interacts with GOLGA8DP (physical association). two hybrid, PMID 25416956